A pathway in Homo sapiens.

Interactions (the order is not curated; it follows the arrows of the diagram):
1. 5'; 5'; 3'; 3' -> 5'; 5'; 3'; 3' (catalysed by (UNG, SMUG1, MUTYH, MPG, MBD4, TDG))
2. 5'; 5'; 3'; 3' -> OH; 5'; 5'; 3'; 3' (catalysed by APEX1)
3. OH; 5'; 5'; 3'; 3' -> OH; 5'; 5'; 3'; 3' (catalysed by (POLB, POLL, HMGB1))
4. OH; 5'; 5'; 3'; 3' -> 5'; 5'; 3'; 3'
5. OH; 5'; 5'; 3'; 3' -> 5'; 5'; 3'; 3' (with (PARP1, PARP2, PARP3, PARP4, PARPG, ADPRS); catalysed by (XRCC1, POLB, POLG2, POLG, APTX))
6. 5'; 5'; 3'; 3' -> 5'; 5'; 3'; 3' (catalysed by LIG3:XRCC1 complex, LIG1)
7. 5'; 5'; 3'; 3' -> 5'; 5'; 3'; 3' (catalysed by PCNA:FEN1 complex)
8. 5'; 5'; 3'; 3' -> 5'; 5'; 3'; 3' (catalysed by LIG1:PCNA complex)
9. 5'; 5'; 3'; 3' -> 5'; 5'; 3'; 3' (catalysed by (OGG1, NTHL1, NEIL1, NEIL2, NEIL3))
10. 5'; 5'; 3'; 3' -> OH; 5'; 5'; 3'; 3' (catalysed by (APEX1, PNKP, TDP1))

Genes and proteins (44): APEX1, PNKP, OGG1, NTHL1, NEIL1, NEIL2, NEIL3, XRCC1, LIG3, LIG1, POLB, UNG, SMUG1, MUTYH, MPG, MBD4, TDG, POLL, HMGB1, POLE, POLD1, POLD2, POLE2, POLE3, POLE4, POLD3, POLD4, PCNA, FEN1, PARP1, PARP2, TDP1, PARP3, PARP4, PARPG, ADPRS, POLG2, POLG, RFC1, RFC2, RFC3, RFC4, RFC5, APTX

This is the pathway: Base excision repair
Organism: Homo sapiens. WikiPathways WP4752.
Classified as: base excision repair pathway; DNA repair pathway

Base excision repair is a cellular mechanism that repairs damaged DNA throughout the cell cycle. It is primarily responsible for removing small, non-helix-distorting base lesions from the genome. 
Base excision repair is important for removing damaged bases that could otherwise cause mutations by mispairing, or could lead to breaks in DNA during replication. 

BER is initiated by DNA glycosylases, which recognize and remove specific damaged or inappropriate bases, forming AP sites. These are then cleaved by an AP endonuclease. The resulting single-strand break can then be processed by either short-patch (where a single nucleotide is replaced) or long-patch BER (where 2-10 new nucleotides are synthesized). The choice between short- and long-patch repair is currently under investigation. Various factors are thought to influence this decision, including the type of lesion, the cell cycle stage, and whether the cell is terminally differentiated or actively dividing. Some lesions, such as oxidized or reduced AP sites, are resistant to pol β lyase activity and therefore must be processed by long-patch BER.

This pathway is based on information from REPAIRtoire (http://repairtoire.genesilico.pl/Pathway/4/), Wikipedia (https://en.wikipedia.org/wiki/Base_excision_repair) and KEGG (https://www.genome.jp/dbget-bin/www_bget?map03410). The description was adapted from REPAIRtoire, layout is based on KEGG.

Diagram labels: Long patch BER; Short patch BER; Deaminated, alkylated or mismatched base; Oxidized or ring-saturated base; Recognition by glycosylases and removal of damaged base; AP site; Poly-ADP-ribosylation; End processing; 3' hydroxyl adjacent to 5' deoxyribosephosphate (dRP); Gap filling and strand displacement; Gap filling; Ligation; Native DNA
Notes on components:
- PNKP: PKNP has a kinase domain which phosphorylates 5' hydroxyl ends, and a phosphatase domain, which removes phosphates from 3' ends.
References:
- Ikeda S et al. (2001) [Base excision repair: DNA glycosylase and AP endonuclease]. Tanpakushitsu Kakusan Koso. PMID 11436317
- Almeida KH et al. (2007) A unified view of base excision repair: lesion-dependent protein complexes regulated by post-translational modification. DNA Repair (Amst). PMID 17337257
- KEGG https://www.genome.jp/dbget-bin/www_bget?map03410. KEGG Pathway map03410
- Krwawicz J et al. (2007) Bacterial DNA repair genes and their eukaryotic homologues: 1. Mutations in genes involved in base excision repair (BER) and DNA-end processors and their implication in mutagenesis and human disease. Acta Biochim Pol. PMID 17893748
- Moen MN et al. (2011) Uracil-DNA glycosylase of Thermoplasma acidophilum directs long-patch base excision repair, which is promoted by deoxynucleoside triphosphates and ATP/ADP, into short-patch repair. J Bacteriol. PMID 21665970
- REPAIRtoire Base excision repair REPAIRtoire. URL http://repairtoire.genesilico.pl/Pathway/4/